ceritinib
Homo sapiens, Comparative Toxicogenomics Database, MeSH C586847

Ceritinib analog results in decreased expression of protein:
- BCL2, JAK3, MCL1, PIK3C3, TRAF2 (PMID 35803438)

Ceritinib analog results in increased cleavage of protein:
- CASP3, CASP9 (PMID 35803438)

Ceritinib analog affects the localization of protein:
- CYCS, RELA (PMID 35803438)

Ceritinib analog results in decreased phosphorylation of protein:
- ALK (PMID 35803438)

Ceritinib results in decreased activity of protein:
- ALK (PMID 26144315)

Ceritinib analog results in increased expression of protein:
- BAX (PMID 35803438)

Ceritinib results in increased secretion of protein:
- GPT (PMID 29655783)

Interactions in context:
- ceritinib analog results in decreased expression of and results in decreased phosphorylation of AKT1 protein (PMID 35803438)
- ALK protein affects the susceptibility to ceritinib (PMID 29458018)
- ceritinib analog results in decreased expression of and results in decreased phosphorylation of MAPK1 protein (PMID 35803438)
- ceritinib analog results in decreased expression of and results in decreased phosphorylation of MAPK3 protein (PMID 35803438)
- ceritinib analog results in decreased expression of and results in decreased phosphorylation of NFKBIA protein (PMID 35803438)
- ceritinib analog results in decreased expression of and results in decreased phosphorylation of RELA protein (PMID 35803438)
- ceritinib analog results in decreased expression of and results in decreased phosphorylation of STAT3 protein (PMID 35803438)

Effects on cell and tissue processes:
- ceritinib results in increased activation of cysteine-type endopeptidase activity involved in apoptotic process, in Hepatocytes, Cells, Cultured (PMID 29655783)
- benzyloxycarbonylvalyl-alanyl-aspartyl fluoromethyl ketone inhibits the reaction [ceritinib analog results in increased apoptotic process], in T-Lymphocytes, Cell Line, Tumor (PMID 35803438)
- ceritinib analog results in increased apoptotic process, in T-Lymphocytes, Cell Line, Tumor (PMID 35803438)
- ceritinib results in increased apoptotic process, in Lymphoid Tissue, Cell Line, Tumor (PMID 29458018)
- ceritinib results in increased apoptotic process, in Lung, Cell Line, Tumor (PMID 29458018)
- ceritinib results in decreased ATP biosynthetic process, in Hepatocytes, Cells, Cultured (PMID 29655783)
- ceritinib analog results in decreased cellular metabolic process, in T-Lymphocytes, Cell Line, Tumor (PMID 35803438)
- ceritinib results in decreased cellular metabolic process, in A549 Cells (PMID 33140567)
- ceritinib results in decreased cellular metabolic process, in HEK293 Cells (PMID 33140567)
- ceritinib results in decreased cellular metabolic process, in Blood, Cell Line, Tumor (PMID 33140567)
- ceritinib results in decreased cellular metabolic process, in Lung, Cell Line, Tumor (PMID 33140567)
- ceritinib results in decreased cellular metabolic process, in Liver, Cell Line (PMID 33140567)
- ceritinib results in decreased cellular metabolic process, in T-Lymphocytes, Cell Line, Tumor (PMID 35803438)
- ceritinib analog affects mitotic cell cycle process, in T-Lymphocytes, Cell Line, Tumor (PMID 35803438)
- [ceritinib analog affects mitotic cell cycle process] which results in increased mitotic G1 phase, in T-Lymphocytes, Cell Line, Tumor (PMID 35803438)
- ceritinib analog affects regulation of mitochondrial membrane potential, in T-Lymphocytes, Cell Line, Tumor (PMID 35803438)
- ceritinib analog results in increased release of cytochrome c from mitochondria, in T-Lymphocytes, Cell Line, Tumor, Mitochondria (PMID 35803438)
- [ceritinib analog results in increased release of cytochrome c from mitochondria] which affects the localization of CYCS protein, in T-Lymphocytes, Cell Line, Tumor, Mitochondria (PMID 35803438)
